Organism: Homo sapiens

Regulation collected from pathway and interaction resources:
1. THBS1 (Thrombospondin-1) inhibits [this gene product] [HPRD, IntAct, Lit-BM-17, SPIKE, Wang; PMID 11773026, 19542224, 18042364, 18226512]
2. FBLN1 (Fibulin-1) inhibits [this gene product] [BioGRID, HINT, HPRD, Lit-BM-17, SPIKE, Wang; PMID 1400330, 21988832, 16713569]
3. HGF (Hepatocyte growth factor) activates [this gene product] [HPRD, Lit-BM-17, Wang; PMID 15717924, 25241761, 8780385]
4. TNC (Tenascin) inhibits [this gene product] [HINT, HPRD, Lit-BM-17, Wang; PMID 20708078, 21349332, 7499434]
5. CCN2 (CCN family member 2) activates [this gene product] [IntAct, Lit-BM-17, SPIKE, Wang; PMID 16457822]
6. CSNK2A1 (Casein kinase II subunit alpha) acts on [this gene product] [Lit-BM-17, PhosphoSite; PMID 19738201]
7. CXCL12 (Stromal cell-derived factor 1) activates [this gene product] [HPRD, Wang; PMID 11023498]
8. DIAPH1 (Protein diaphanous homolog 1) activates [this gene product] [Lit-BM-17, Wang; PMID 19738201]
9. DLK1 (Protein delta homolog 1) activates [this gene product] [SIGNOR; PMID 20457810]
10. FGG (Fibrinogen gamma chain) inhibits [this gene product] [SIGNOR; PMID 2243140]
11. GSN (Gelsolin) activates [this gene product] [BioGRID, HPRD, Wang; PMID 6092370]
12. ILK (Scaffold protein ILK) activates [this gene product] [Lit-BM-17, Wang; PMID 19738201]
13. NFIA (Nuclear factor 1 A-type) acts on [this gene product] [SPIKE; PMID 1404598]
14. PAX6 (Paired box protein Pax-6) activates [this gene product] [SPIKE; PMID 21540023]
15. PLG (Plasminogen) acts on [this gene product] [Cellinker; PMID 2413022]
16. RAC1 (Ras-related C3 botulinum toxin substrate 1) activates [this gene product] [Lit-BM-17, Wang; PMID 19738201]
17. SERPINA5 (Plasma serine protease inhibitor) inhibits [this gene product] [SIGNOR; PMID 24388360]
18. VCAN (Versican core protein) acts on [this gene product] [Cellinker; PMID 16045811]
19. XRCC6 (DNA repair protein Ku70) inhibits [this gene product] [Lit-BM-17, Wang; PMID 19738201]
20. Signalling regulators without a cited paper, each activates [this gene product]: CAPN1, CAPN2, CAPNS1, EZR, GPER1, IL18, PFN1, PLAT, PLAU, PRKACA, PTRH1, RHOA, SSTR3, TGFB1, TGFB2, TGFB3, THPO, TPM1 [Wang]
21. Signalling regulators without a cited paper, each inhibits [this gene product]: CAST, DPP4, IL6, LTK, PRKACB, PRKACG, PRKAR1A, PRKAR1B, PRKAR2A, PRKAR2B, RPLP1, SLC9A1, TGM1 [Wang]
22. SP1 (Transcription factor Sp1) induces transcription of [this gene product] [DoRothEA-A, ExTRI, GEREDB, HTRI, HTRIdb, NTNU.Curated, PAZAR, RegNetwork, TRED, DoRothEA confidence A; PMID 10421838, 1404598, 15608673, 15908479, 16341057, 1845987, 2170405, 2542772, 7565693, 8803927, 9566920, 9671487]
23. CREB1 (Cyclic AMP-responsive element-binding protein 1) induces transcription of [this gene product] [DoRothEA-A, ExTRI, GEREDB, HTRI, HTRIdb, JASPAR, NTNU.Curated, PAZAR, RegNetwork, TRED, DoRothEA confidence A; PMID 12372774, 1320003, 1404598, 15608673, 15908479, 1845987, 2170405, 22357921, 2542772, 8648265, 8803927]
24. NFKB1 complex induces transcription of [this gene product] [ExTRI, GEREDB, TFactS, TRRUST; PMID 10649441, 10867646, 11027516, 12372417, 12388107, 15230856, 17065349, 18064631, 18565826, 22223884]
25. NFKB1+NFKB2 complex induces transcription of [this gene product] [ExTRI, GEREDB, TFactS, TRRUST; PMID 10649441, 10867646, 11027516, 12372417, 12388107, 15230856, 17065349, 18064631, 18565826, 22223884]
26. NFKB1+REL complex induces transcription of [this gene product] [ExTRI, GEREDB, TFactS, TRRUST; PMID 10649441, 10867646, 11027516, 12372417, 12388107, 15230856, 17065349, 18064631, 18565826, 22223884]
27. NFKB1+RELA complex induces transcription of [this gene product] [ExTRI, GEREDB, TFactS, TRRUST; PMID 10649441, 10867646, 11027516, 12372417, 12388107, 15230856, 17065349, 18064631, 18565826, 22223884]
28. NFKB1+RELB complex induces transcription of [this gene product] [ExTRI, GEREDB, TFactS, TRRUST; PMID 10649441, 10867646, 11027516, 12372417, 12388107, 15230856, 17065349, 18064631, 18565826, 22223884]
29. NFKB2 complex induces transcription of [this gene product] [ExTRI, GEREDB, TFactS, TRRUST; PMID 10649441, 10867646, 11027516, 12372417, 12388107, 15230856, 17065349, 18064631, 18565826, 22223884]
30. NFKB2+REL complex induces transcription of [this gene product] [ExTRI, GEREDB, TFactS, TRRUST; PMID 10649441, 10867646, 11027516, 12372417, 12388107, 15230856, 17065349, 18064631, 18565826, 22223884]
31. NFKB2+RELA complex induces transcription of [this gene product] [ExTRI, GEREDB, TFactS, TRRUST; PMID 10649441, 10867646, 11027516, 12372417, 12388107, 15230856, 17065349, 18064631, 18565826, 22223884]
32. NFKB2+RELB complex induces transcription of [this gene product] [ExTRI, GEREDB, TFactS, TRRUST; PMID 10649441, 10867646, 11027516, 12372417, 12388107, 15230856, 17065349, 18064631, 18565826, 22223884]
33. REL complex induces transcription of [this gene product] [ExTRI, GEREDB, TFactS, TRRUST; PMID 10649441, 10867646, 11027516, 12372417, 12388107, 15230856, 17065349, 18064631, 18565826, 22223884]
34. RELA complex induces transcription of [this gene product] [ExTRI, GEREDB, TFactS, TRRUST; PMID 10649441, 10867646, 11027516, 12372417, 12388107, 15230856, 17065349, 18064631, 18565826, 22223884]
35. RELA+RELB complex induces transcription of [this gene product] [ExTRI, GEREDB, TFactS, TRRUST; PMID 10649441, 10867646, 11027516, 12372417, 12388107, 15230856, 17065349, 18064631, 18565826, 22223884]
36. RELB complex induces transcription of [this gene product] [ExTRI, GEREDB, TFactS, TRRUST; PMID 10649441, 10867646, 11027516, 12372417, 12388107, 15230856, 17065349, 18064631, 18565826, 22223884]
37. REL+RELA complex induces transcription of [this gene product] [ExTRI, GEREDB, TFactS, TRRUST; PMID 10649441, 10867646, 11027516, 12372417, 12388107, 15230856, 17065349, 18064631, 18565826, 22223884]
38. REL+RELB complex induces transcription of [this gene product] [ExTRI, GEREDB, TFactS, TRRUST; PMID 10649441, 10867646, 11027516, 12372417, 12388107, 15230856, 17065349, 18064631, 18565826, 22223884]
39. FOSB+JUN complex induces transcription of [this gene product] [ExTRI, GEREDB, NTNU.Curated; PMID 10325245, 10421838, 11052809, 11896591, 14611684, 21479385, 23744703, 24342046, 9756884]
40. FOSB+JUNB complex induces transcription of [this gene product] [ExTRI, GEREDB, NTNU.Curated; PMID 10325245, 10421838, 11052809, 11896591, 14611684, 21479385, 23744703, 24342046, 9756884]
41. FOSB+JUND complex induces transcription of [this gene product] [ExTRI, GEREDB, NTNU.Curated; PMID 10325245, 10421838, 11052809, 11896591, 14611684, 21479385, 23744703, 24342046, 9756884]
42. FOSL1+JUN complex induces transcription of [this gene product] [ExTRI, GEREDB, NTNU.Curated; PMID 10325245, 10421838, 11052809, 11896591, 14611684, 21479385, 23744703, 24342046, 9756884]
43. FOSL1+JUNB complex induces transcription of [this gene product] [ExTRI, GEREDB, NTNU.Curated; PMID 10325245, 10421838, 11052809, 11896591, 14611684, 21479385, 23744703, 24342046, 9756884]
44. FOSL1+JUND complex induces transcription of [this gene product] [ExTRI, GEREDB, NTNU.Curated; PMID 10325245, 10421838, 11052809, 11896591, 14611684, 21479385, 23744703, 24342046, 9756884]
45. FOSL2+JUN complex induces transcription of [this gene product] [ExTRI, GEREDB, NTNU.Curated; PMID 10325245, 10421838, 11052809, 11896591, 14611684, 21479385, 23744703, 24342046, 9756884]
46. FOSL2+JUNB complex induces transcription of [this gene product] [ExTRI, GEREDB, NTNU.Curated; PMID 10325245, 10421838, 11052809, 11896591, 14611684, 21479385, 23744703, 24342046, 9756884]
47. FOSL2+JUND complex induces transcription of [this gene product] [ExTRI, GEREDB, NTNU.Curated; PMID 10325245, 10421838, 11052809, 11896591, 14611684, 21479385, 23744703, 24342046, 9756884]
48. FOS+JUN complex induces transcription of [this gene product] [ExTRI, GEREDB, NTNU.Curated; PMID 10325245, 10421838, 11052809, 11896591, 14611684, 21479385, 23744703, 24342046, 9756884]
49. FOS+JUNB complex induces transcription of [this gene product] [ExTRI, GEREDB, NTNU.Curated; PMID 10325245, 10421838, 11052809, 11896591, 14611684, 21479385, 23744703, 24342046, 9756884]
50. FOS+JUND complex induces transcription of [this gene product] [ExTRI, GEREDB, NTNU.Curated; PMID 10325245, 10421838, 11052809, 11896591, 14611684, 21479385, 23744703, 24342046, 9756884]
51. JUN complex induces transcription of [this gene product] [ExTRI, GEREDB, NTNU.Curated; PMID 10325245, 10421838, 11052809, 11896591, 14611684, 21479385, 23744703, 24342046, 9756884]
52. JUNB complex induces transcription of [this gene product] [ExTRI, GEREDB, NTNU.Curated; PMID 10325245, 10421838, 11052809, 11896591, 14611684, 21479385, 23744703, 24342046, 9756884]
53. JUNB+JUND complex induces transcription of [this gene product] [ExTRI, GEREDB, NTNU.Curated; PMID 10325245, 10421838, 11052809, 11896591, 14611684, 21479385, 23744703, 24342046, 9756884]
54. JUND complex induces transcription of [this gene product] [ExTRI, GEREDB, NTNU.Curated; PMID 10325245, 10421838, 11052809, 11896591, 14611684, 21479385, 23744703, 24342046, 9756884]
55. JUN+JUNB complex induces transcription of [this gene product] [ExTRI, GEREDB, NTNU.Curated; PMID 10325245, 10421838, 11052809, 11896591, 14611684, 21479385, 23744703, 24342046, 9756884]
56. JUN+JUND complex induces transcription of [this gene product] [ExTRI, GEREDB, NTNU.Curated; PMID 10325245, 10421838, 11052809, 11896591, 14611684, 21479385, 23744703, 24342046, 9756884]
57. JUN (Transcription factor Jun) induces transcription of [this gene product] [ENCODE-distal, ExTRI, NTNU.Curated; PMID 10325245, 10421838, 11052809, 11896591, 21479385, 23744703, 24342046, 9756884]
58. PPARG (Peroxisome proliferator-activated receptor gamma) represses transcription of [this gene product] [ExTRI, GEREDB, NTNU.Curated; PMID 12055599, 14693716, 15908479, 16321227, 18278065, 19466435]
59. TBP (TATA-box-binding protein) induces transcription of [this gene product] [DoRothEA-A, HTRI, HTRIdb, IntAct, PAZAR, DoRothEA confidence A; PMID 1404598, 15608673, 1845987, 2170405, 2542772, 8803927]
60. ATF2 (Cyclic AMP-dependent transcription factor ATF-2) induces transcription of [this gene product] [ExTRI, HOCOMOCO, NTNU.Curated, RegNetwork, TRED, TRRUST, DoRothEA confidence A; PMID 10471826, 21479385, 8335091, 8703044, 9151819]
61. RELA (Transcription factor p65) activates (majority of sources) or inhibits [this gene product] [ExTRI, GEREDB, IntAct, ReMap, RegNetwork, TFactS, TRED, TRRUST, DoRothEA confidence A; PMID 10649441, 10867646, 12372417, 18064631, 22223884]
62. EGR1 (Early growth response protein 1) induces transcription of [this gene product] [DoRothEA-A, ExTRI, HTRI, HTRIdb, PAZAR, RegNetwork, TFactS, TRED, TRRUST, DoRothEA confidence A; PMID 10783396, 15608673, 16138117, 9933644]
63. MYC (Myc proto-oncogene protein) represses transcription of [this gene product] [ENCODE-distal, ExTRI, NTNU.Curated, TFactS, DoRothEA confidence D; PMID 10421838, 11896591, 14519204, 8376401]
64. AR (Androgen receptor) induces transcription of [this gene product] [GOA, HTRIdb, TRRUST, DoRothEA confidence D; PMID 14521927, 21055159, 20610535]
65. FOS (Protein c-Fos) induces transcription of [this gene product] [ExTRI, GEREDB, NTNU.Curated, PAZAR, DoRothEA confidence D; PMID 10421838, 14611684, 24342046]
66. NFKB1 (Nuclear factor NF-kappa-B p105 subunit) activates (majority of sources) or inhibits [this gene product] [ExTRI, RegNetwork, TFactS, TRED, TRRUST, DoRothEA confidence A; PMID 10649441, 10867646, 22223884]
67. SMAD2 (SMAD family member 2) induces transcription of [this gene product] [ExTRI, GEREDB, NTNU.Curated; PMID 15954899, 17481939, 19397700]
68. SMAD3 (SMAD family member 3) induces transcription of [this gene product] [ExTRI, GEREDB, NTNU.Curated, TFactS; PMID 12207925, 15525600, 16469949]
69. SMAD4 (SMAD family member 4) induces transcription of [this gene product] [ExTRI, GEREDB, NTNU.Curated; PMID 15525600, 17452626, 19516008]
70. ZEB1 (Zinc finger E-box-binding homeobox 1) induces transcription of [this gene product] [ExTRI, GEREDB, NTNU.Curated; PMID 17615296, 18381457, 21791114]
71. LEF1 (Lymphoid enhancer-binding factor 1) induces transcription of [this gene product] [ExTRI, GEREDB, NTNU.Curated; PMID 17452626, 23677615]
72. NR3C1 (Glucocorticoid receptor) induces transcription of [this gene product] [ExTRI, GEREDB, NTNU.Curated; PMID 16303956, 3611064]
73. SMAD7 (SMAD family member 7) induces transcription of [this gene product] [ExTRI, NTNU.Curated; PMID 12207925, 19397700]
74. SNAI1 (Zinc finger protein SNAI1) induces transcription of [this gene product] [ExTRI, IntAct, NTNU.Curated, TRRUST, DoRothEA confidence A; PMID 21361876, 22223884]
75. TFCP2 (Alpha-globin transcription factor CP2) induces transcription of [this gene product] [ExTRI, ORegAnno, DoRothEA confidence D; PMID 21361876, 25609232]
76. ATF3 (Cyclic AMP-dependent transcription factor ATF-3) induces transcription of [this gene product] [ExTRI, GEREDB, NTNU.Curated; PMID 17952119]
77. CEBPA (CCAAT/enhancer-binding protein alpha) induces transcription of [this gene product] [JASPAR, PAZAR, RegNetwork, TRED, TRRUST, DoRothEA confidence A; PMID 1320003]
78. CTNNB1 (Catenin beta-1) induces transcription of [this gene product] [TFactS; PMID 10409747]
79. ETS1 (Protein C-ets-1) induces transcription of [this gene product] [ExTRI, NTNU.Curated, ReMap, DoRothEA confidence D; PMID 22357921]
80. FOXC1 (Forkhead box protein C1) induces transcription of [this gene product] [ExTRI, NTNU.Curated; PMID 18508967]
81. KLF8 (Krueppel-like factor 8) represses transcription of [this gene product] [TRRUST, DoRothEA confidence D; PMID 20728449]
82. PARP1 (Poly [ADP-ribose] polymerase 1) regulates transcription of [this gene product] [TRRUST; PMID 22223884]
83. PGR (Progesterone receptor) induces transcription of [this gene product] [ExTRI, NTNU.Curated; PMID 14611684]
84. PIN1 (Peptidyl-prolyl cis-trans isomerase NIMA-interacting 1) induces transcription of [this gene product] [GOA; PMID 11533658]
85. RUNX2 (Runt-related transcription factor 2) induces transcription of [this gene product] [ExTRI, NTNU.Curated, ReMap, DoRothEA confidence D; PMID 19649655]
86. SOX17 (Transcription factor SOX-17) represses transcription of [this gene product] [ExTRI, NTNU.Curated, TRRUST, DoRothEA confidence D; PMID 24407731]
87. SOX5 (Transcription factor SOX-5) induces transcription of [this gene product] [ExTRI, NTNU.Curated; PMID 24607904]
88. TCF21 (Transcription factor 21) induces transcription of [this gene product] [ExTRI, NTNU.Curated; PMID 17551956]
89. TCF3 (Transcription factor E2-alpha) induces transcription of [this gene product] [ExTRI, NTNU.Curated; PMID 17551956]
90. TFAP4 (Transcription factor AP-4) induces transcription of [this gene product] [ExTRI, NTNU.Curated; PMID 23752226]
91. TWIST1 (Twist-related protein 1) induces transcription of [this gene product] [SIGNOR, TRRUST, DoRothEA confidence D; PMID 20646316]
92. TWIST2 (Twist-related protein 2) induces transcription of [this gene product] [TRRUST, DoRothEA confidence D; PMID 20646316]
93. Transcription factors without a cited paper, each regulates transcription of [this gene product]: GATA3 [IntAct, PAZAR, DoRothEA confidence A]
94. hsa-miR-1-3p targets the mRNA of [this gene product] [miRTarBase; PMID 21924268, 22210864]
95. hsa-miR-200b-3p targets the mRNA of [this gene product] [miRTarBase, ncRDeathDB; PMID 23408168, 25228082]
96. hsa-miR-200c targets the mRNA of [this gene product] [miRTarBase; PMID 21501518, 28113080]
97. hsa-let-7g targets the mRNA of [this gene product] [miRTarBase; PMID 21868760]
98. hsa-miR-101-3p targets the mRNA of [this gene product] [miRTarBase; PMID 31930166]
99. hsa-miR-200b* targets the mRNA of [this gene product] [ncRDeathDB; PMID 25228082]
100. hsa-miR-202-3p targets the mRNA of [this gene product] [miRTarBase; PMID 37226011]
101. hsa-miR-204-3p targets the mRNA of [this gene product] [ncRDeathDB; PMID 24833879]
102. hsa-miR-34b-3p targets the mRNA of [this gene product] [miRTarBase; PMID 38477044]
103. hsa-miR-432 targets the mRNA of [this gene product] [miRTarBase; PMID 31423213]
104. Small molecules without a cited paper, each acts on [this gene product]: 135398738 [CancerDrugsDB]
105. Phosphorylation at Ser2384 by CSNK2A1 [PhosphoSite]
106. Binding partners, no direction known: ACTN4 [Lit-BM-17, Wang; PMID 19738201]; COL1A1 [DIP, HINT, HPRD, IntAct; PMID 20541508, 19251642, 23653354, 8468356, 25290767]; COL7A1 [BioGRID, HINT, HPRD; PMID 7963647, 9169408]; DCN [HPRD, IntAct; PMID 1468447, 1747115]; FASLG [BioGRID, HPRD, Lit-BM-17; PMID 11276204, 25241761]; FBLN2 [HPRD, SPIKE; PMID 10848816, 16713569]; [this gene product] [DIP, HINT, IntAct, Lit-BM-17; PMID 17914904, 19826086, 20541508, 17535921, 18713862, 19251642, 21840989, 23238252, 23653354, 27578887, 28820240, 29526433, 18042364, 19931242, 19285555]; FYN [DOMINO, Lit-BM-17; PMID 17130124]; IGFBP3 [BioGRID, HINT, HPRD, Lit-BM-17; PMID 12127836, 11344214]; LGALS3BP [HINT, HPRD, InnateDB; PMID 33961781, 9501082]; LOX [IntAct, Lit-BM-17; PMID 30082873, 15843371, 21690299]; LPA [HINT, HPRD; PMID 2531657, 9269765]; LTBP1 [HPRD, SPIKE; PMID 8756760, 16713569]; MATN2 [HPRD, SPIKE; PMID 12180907, 16713569]; MMP2 [HINT, Lit-BM-17; PMID 20932906, 33961781]; PRPF40A [HPRD, SPIKE; PMID 15231748, 16713569]; SCGB1A1 [HPRD, IntAct, Lit-BM-17, SPIKE; PMID 10470078, 18243143]; TGM2 [BioGRID, DIP, HINT, HPRD, IntAct, Lit-BM-17; PMID 11829448, 21368175, 20080707, 11278623, 22442151, 33961781, 11686302, 19738201]; TLN1 [Lit-BM-17, Wang; PMID 19738201]; VCL [Lit-BM-17, Wang; PMID 19738201]; VHL [BioGRID, HPRD, SPIKE; PMID 9651579, 18323857]; ZYX [Lit-BM-17, Wang; PMID 19738201]

Intercellular roles and location: adhesion, ecm, extracellular, intracellular, matrix adhesion, secreted

Target: FN1
Identifier: P02751
Protein name: Fibronectin